MNXR135703: 2-Acyl-sn-glycero-3-phosphoglycerol (n-C18:1) transporter via facilitated diffusion (periplasm)

Reaction: 2-Acyl-sn-glycero-3-phosphoglycerol octadec-11-enoyl [side 1] = 2-Acyl-sn-glycero-3-phosphoglycerol octadec-11-enoyl [side 2]
Mass and charge balanced. Transport between compartments.
Compounds:
- 2-Acyl-sn-glycero-3-phosphoglycerol octadec-11-enoyl (MNXM146500; seedM:cpd15349)

The same reaction in each source database:
- ModelSEED rxn07959 (2-Acyl-sn-glycero-3-phosphoglycerol (n-C18:1) transporter via facilitated diffusion (periplasm); 2-Acyl-sn-glycero-3-phosphoglycerol (n-C18:1) transporter via facilitated diffusion; 2AGPG181tipp): 2-Acyl-sn-glycero-3-phosphoglycerol octadec-11-enoyl [outside] = 2-Acyl-sn-glycero-3-phosphoglycerol octadec-11-enoyl [inside]
